Kinase: PRKG1 (protein kinase, cGMP-dependent, type I)
Species: Gallus gallus
Database: PhosphoSitePlus kinase-substrate dataset
Notation: residue and position, then seven residues on each side, with modifiable residues in lower case

Substrates (1):
- PPP1R12A (protein phosphatase 1 regulatory subunit 12A): S694 QARQSRRstQGVTLT (in vitro, human kinase); S667 EVRERRRsYLTPVRD (in vitro, human kinase)
